Organism: Rattus norvegicus
Source: miRTarBase
Content: experimentally tested microRNA to target interactions; genes are those of the organism named

Repressed targets with strong evidence (1):
- Crim1 (cysteine rich transmembrane BMP regulator 1): qRT-PCR, Western blotting (site UUUGGUUCCUGUUGUGCUCUUGU); PMID 34150047

microRNA: mmu-miR-335-3p
